manganese/iron transport system ATP-binding protein
KEGG ortholog K11607
Symbol: sitB

## Pathways
* ABC transporters (map02010)

## Functional classification
* KEGG Orthology (KO) > Brite Hierarchies > Protein families: signaling and cellular processes > Transporters
* Transporters > ABC transporters, prokaryotic type > Metallic cation, iron-siderophore and vitamin B12 transporters > Manganese/iron transporter

## Cross-references
* COG: COG1121
* TC: 3.A.1.15.4 3.A.1.15.7 3.A.1.15.9

## References
* Kehres DG et al. SitABCD is the alkaline Mn(2+) transporter of Salmonella enterica serovar Typhimurium. J Bacteriol 184:3159-66 (2002) doi:10.1128/JB.184.12.3159-3166.2002
* Davies BW and Walker GC. Disruption of sitA compromises Sinorhizobium meliloti for manganese uptake required for protection against oxidative stress. J Bacteriol 189:2101-9 (2007) doi:10.1128/JB.01377-06
* Sabri M et al. A SitABCD homologue from an avian pathogenic Escherichia coli strain mediates transport of iron and manganese and resistance to hydrogen peroxide. Microbiology 152:745-58 (2006) doi:10.1099/mic.0.28682-0
